MNXR162742: Transport of Sphingomyelin (D18:1/17:0), Active

Reaction: H(+) (MNXM1) [side 1] + ADP (MNXM40333) [side 1] + Sm (D18:1/17:0), Sphingomyelin (MNXM744891) [side 2] + phosphate (MNXM9) [side 1] = ATP (MNXM3) [side 1] + Sm (D18:1/17:0), Sphingomyelin (MNXM744891) [side 1] + H2O (WATER) [side 1]
Mass and charge balanced. Transport between compartments.

The same reaction in each source database:
- BiGG SPHMYLN18117_hs_ATPt (Transport of Sphingomyelin (D18:1/17:0), Active): ADP C10H12N5O10P2 [cytosol] + H+ [cytosol] + Phosphate [cytosol] + Sm (D18:1/17:0), Sphingomyelin [extracellular] = ATP C10H12N5O13P3 [cytosol] + H2O H2O [cytosol] + Sm (D18:1/17:0), Sphingomyelin [cytosol]
